GPR137 (Homo sapiens): relations recorded in Comparative Toxicogenomics Database

GPR137 is affected by Arsenic [PMID 25304211]; FR900359 [PMID 37730182]; N(alpha)-methyl-L-tryptophan [PMID 31054353]; Resveratrol [PMID 23557933]; Selenium [PMID 19244175]; aristolochic acid A [PMID 33212167]; benzo[a]pyrene [PMID 27901495]; cyclosporin A [PMID 20106945]; decabromodiphenyl ether [PMID 24834073]; gold molecular entity [PMID 34973136]; isobutanol [PMID 29432896]; ozone [PMID 35430440]; paracetamol [PMID 26690555]; sunitinib [PMID 31533062]; urethane [PMID 28818685].